MNXR166079: methyl-ONN-azoxymethanol beta-D-glucosyltransferase

Reaction: UDP + H(+) + cycasin = UDP-alpha-D-glucose + methylazoxymethanol
Mass and charge balanced.
Compounds:
- UDP (MNXM1102128; chebi:58223), C9H11N2O12P2, charge -3, SMILES O=C1C=CN([C@@H]2O[C@H](COP(=O)([O-])OP(=O)([O-])[O-])[C@@H](O)[C@H]2O)C(=O)N1
- H(+) (MNXM1; mnx:PROTON), H, charge 1, SMILES [H+]
- cycasin (MNXM736380; chebi:17074), C8H16N2O7, charge 0, SMILES C/[N+]([O-])=N\CO[C@@H]1O[C@H](CO)[C@@H](O)[C@H](O)[C@H]1O
- UDP-alpha-D-glucose (MNXM1364019; chebi:58885), C15H22N2O17P2, charge -2, SMILES O=C1C=CN([C@@H]2O[C@H](COP(=O)([O-])OP(=O)([O-])O[C@H]3O[C@H](CO)[C@@H](O)[C@H](O)[C@H]3O)[C@@H](O)[C@H]2O)C(=O)N1
- methylazoxymethanol (MNXM4669; chebi:29323), C2H6N2O2, charge 0, SMILES C/[N+]([O-])=N/CO
EC numbers: 2.4.1.171 (methyl-ONN-azoxymethanol beta-D-glucosyltransferase)

The same reaction in each source database:
- Rhea 20205: methylazoxymethanol + UDP-alpha-D-glucose = cycasin + UDP + H(+)
